MNXR172193: reaction in the MetaNetX namespace

Reaction: Unknown + NADPH = trans-3-hydroxy-L-proline + NADP(+)
Not balanced or not checked.
Compounds:
- Unknown (MNXM1104963; sabiorkM:7)
- NADPH (MNXM738702; chebi:57783), C21H26N7O17P3, charge -4, SMILES NC(=O)C1=CN([C@@H]2O[C@H](COP(=O)([O-])OP(=O)([O-])OC[C@H]3O[C@@H](N4C=NC5=C4N=CN=C5N)[C@H](OP(=O)([O-])[O-])[C@@H]3O)[C@@H](O)[C@H]2O)C=CC1
- trans-3-hydroxy-L-proline (MNXM1371801; chebi:57938), C5H9NO3, charge 0, SMILES O=C([O-])[C@H]1[NH2+]CC[C@@H]1O
- NADP(+) (MNXM5; chebi:58349), C21H25N7O17P3, charge -3, SMILES NC(=O)C1=CC=C[N+]([C@@H]2O[C@H](COP(=O)([O-])OP(=O)([O-])OC[C@H]3O[C@@H](N4C=NC5=C4N=CN=C5N)[C@H](OP(=O)([O-])[O-])[C@@H]3O)[C@@H](O)[C@H]2O)=C1
EC numbers: 1.5.1

The same reaction in each source database:
- SABIO-RK 14304: NADP+ + trans-L-3-Hydroxyproline = Unknown + H+ + NADPH
